Curated chemical-gene interactions, Comparative Toxicogenomics Database
Organism: Sus scrofa

The compound results in decreased expression of mRNA:
- NOS3 (PMID 10525081)

Interactions in context:
- 11-deoxy-16-phenoxy-17,18,19,20-tetranorprostaglandin E1 inhibits the reaction [the compound results in decreased expression of NOS3 mRNA] (PMID 10525081)
- 11-deoxyprostaglandin E1 inhibits the reaction [the compound results in decreased expression of NOS3 mRNA] (PMID 10525081)
- 16,16-Dimethylprostaglandin E2 inhibits the reaction [the compound results in decreased expression of NOS3 mRNA] (PMID 10525081)
- sulprostone inhibits the reaction [the compound results in decreased expression of NOS3 mRNA] (PMID 10525081)

Compound: Ibuprofen (MeSH D007052)
